A compound

Properties:
Formula: C9H15N3O3R2

Reactions:
NAD+ + this compound + H2O <=> Nicotinamide + Protein lysine + O-Acetyl-ADP-ribose + H+ (R10634, EC 2.3.1.286)

This compound is Protein N6-acetyl-L-lysine.
KEGG compound C20743
Also called: Acetylprotein; [Protein]-N6-acetyl-L-lysine

Comment:
Generic compound in reaction hierarchy

Cross-references:
PubChem: 254741211
